MNXR202048: reaction in the MetaNetX namespace

Reaction: (5Z,8Z,11Z,14Z)-eicosatetraenoate (MNXM1107770) + H(+) (MNXM1) + 2-(5Z,8Z,11Z,14Z-eicosatetraenoyl)-sn-glycero-3-phosphate (MNXM734173) = 1,2-di-(5Z,8Z,11Z,14Z)-eicosatetraenoyl-sn-glycero-3-phosphate (MNXM67032) + H2O (WATER)
Mass and charge balanced.
Compounds:
- (5Z,8Z,11Z,14Z)-eicosatetraenoate (MNXM1107770; chebi:32395), C20H31O2, charge -1, SMILES CCCCC/C=C\C/C=C\C/C=C\C/C=C\CCCC(=O)[O-]
- H(+) (MNXM1; mnx:PROTON), H, charge 1, SMILES [H+]
- 2-(5Z,8Z,11Z,14Z-eicosatetraenoyl)-sn-glycero-3-phosphate (MNXM734173; chebi:78209), C23H37O7P, charge -2, SMILES CCCCC/C=C\C/C=C\C/C=C\C/C=C\CCCC(=O)O[C@H](CO)COP(=O)([O-])[O-]
- 1,2-di-(5Z,8Z,11Z,14Z)-eicosatetraenoyl-sn-glycero-3-phosphate (MNXM67032; chebi:77126), C43H67O8P, charge -2, SMILES CCCCC/C=C\C/C=C\C/C=C\C/C=C\CCCC(=O)OC[C@H](COP(=O)([O-])[O-])OC(=O)CCC/C=C\C/C=C\C/C=C\C/C=C\CCCCC
- H2O (WATER; mnx:WATER), H2O, charge 0, SMILES [H]O[H]

The same reaction in each source database:
- Rhea 74159: 1,2-di-(5Z,8Z,11Z,14Z)-eicosatetraenoyl-sn-glycero-3-phosphate + H2O = 2-(5Z,8Z,11Z,14Z-eicosatetraenoyl)-sn-glycero-3-phosphate + (5Z,8Z,11Z,14Z)-eicosatetraenoate + H(+)
